Gonad development enabled by amh, bmpr2a and bmpr2b Drer
Organism: Danio rerio
Type: Gene Ontology causal activity model

Activities:
1. activity of amh [mutant phenotype: PMID 33060133]
   is causally upstream of or within regulation of gonad development [mutant phenotype: PMID 33060133]
2. activity of amh [mutant phenotype: PMID 33060133]
   is causally upstream of or within regulation of ovarian follicle development [mutant phenotype: PMID 33060133]
3. activity of amh [mutant phenotype: PMID 33060133]
   is causally upstream of or within spermatogenesis [mutant phenotype: PMID 33060133]
4. activity of bmpr2a [mutant phenotype: PMID 33060133]
   is causally upstream of or within regulation of gonad development [mutant phenotype: PMID 33060133]
5. activity of bmpr2a [mutant phenotype: PMID 33060133]
   is causally upstream of or within regulation of ovarian follicle development [mutant phenotype: PMID 33060133]
6. activity of bmpr2a [mutant phenotype: PMID 33060133]
   is causally upstream of or within spermatogenesis [mutant phenotype: PMID 33060133]
7. activity of bmpr2b [mutant phenotype: PMID 33060133]
   is causally upstream of or within regulation of ovarian follicle development [mutant phenotype: PMID 33060133]
8. activity of bmpr2a [mutant phenotype: PMID 33060133]
   is causally upstream of or within fin regeneration [mutant phenotype: PMID 33060133]
9. activity of bmpr2b [mutant phenotype: PMID 33060133]
   is causally upstream of or within fin regeneration [mutant phenotype: PMID 33060133]
Other statements:
- amh
- bmpr2a
- molecular_function
- regulation of gonad development
- regulation of ovarian follicle development
- spermatogenesis

Gene products: amh, bmpr2a, bmpr2b